Glycogen and Starch Biosynthesis (MetaCyc pathway class)

ModelSEED biochemistry holds 29 reactions in this class.

Broader classes: Polysaccharide Biosynthesis; Glycan Biosynthesis; Glycan Pathways; Carbohydrate Biosynthesis

Pathways whose reactions all fall in this class (9):
- 1,3-β-D-glucan biosynthesis (2 reactions)
- cellulose biosynthesis (2 reactions)
- D-sorbitol biosynthesis I (3 reactions)
- glycogen biosynthesis I (from ADP-D-Glucose) (5 reactions)
- glycogen biosynthesis II (from UDP-D-Glucose) (7 reactions)
- glycogen biosynthesis III (from α-maltose 1-phosphate) (10 reactions)
- starch biosynthesis (13 reactions)
- trehalose biosynthesis II (3 reactions)
- trehalose biosynthesis IV (1 reactions)